Organism: Homo sapiens
Assembly: Heterodimer

Components:
- ATF4 (Cyclic AMP-dependent transcription factor ATF-4, UniProt P18848), 1 copy
- CREBZF (CREB/ATF bZIP transcription factor, UniProt Q9NS37), 1 copy

Evidence: physical interaction evidence used in manual assertion (ECO:0000353); intact:EBI-26588559
References: PMID 16343488, PMID 23661758, PMID 28186491, PMID 28566324

Complex: bZIP transcription factor complex, ATF4-CREBZF
Complex Portal accession: CPX-6542
Also called: ATF4-CREBZF transcription factor complex

Transcription factor complex which binds to a specific DNA consensus sequence to regulate transcription. The DNA recognition sequence depends on the composition of the bZIP dimer with the complex either binding to the preferred region of one of the partners or to a novel bZIP cognate site. ATF4 acts both as a regulator of normal cellular processes and also coordinates the general retrograde response to stress, acting downstream of the integrated stress response signaling pathways to decrease global translation.

Properties: Dimerization is mediated by the basic leucine-zipper (bZIP) 60-80 amino acid domain, consisting of a highly conserved DNA binding basic region and a more diversified leucine zipper dimerization region. The latter domain adopts an alpha helical structure where leucine, or leucine-like, side chains line up on the same side of the helix and interact with the alpha helix of the leucine zipper of the other family member to enable dimer formation. DNA binding specificity appears to be linked to low-affinity binding sites which guide transcription factors to their cognate target sites.

Gene Ontology: DNA-binding transcription activator activity, RNA polymerase II-specific (GO:0001228); nucleus (GO:0005634); RNA polymerase II transcription regulatory region sequence-specific DNA binding (GO:0000977); RNA polymerase II transcription regulator complex (GO:0090575); integrated stress response signaling (GO:0140467); positive regulation of transcription by RNA polymerase II (GO:0045944)